Organism: Dictyostelium discoideum
Source: Gene Ontology annotations (dictyBase)

Repressed targets (1):
- pppB (O15757), protein phosphatase 1, catalytic subunit: target of protein phosphatase inhibitor activity, direct assay, PMID 17336445

Protein: dpiA
Regulator gene: DDB_G0274315, protein phosphatase inhibitor 2
